A lipid-related gene of Arabidopsis thaliana (LIPID MAPS Proteome Database).

EC Number: 3.1.1.-
Similarity: Belongs to the 'GDSL' lipolytic enzyme family. {ECO:0000305}.
Subcellular Location: Secreted {ECO:0000305}.
GO function: hydrolase activity, acting on ester bonds (IEA)
GO process: lipid catabolic process (IEA)
GO component: extracellular region (IEA)
Domains: Lipase, GDSL

Together, these records describe AT2G36325, GDSL esterase/lipase (Arabidopsis thaliana).